# motRAB-cheAW

Organism: Escherichia coli K-12 MG1655
Source: RegulonDB 14.5
Location: 1972836-1977302, reverse strand
Promoter sequences: the transcription start is the capital letter

Genes in order:
1. motR (b4828): small RNA MotR
2. motA (b1890): motility protein A
3. motB (b1889): motility protein B
4. cheA (b1888): chemotaxis protein CheA(S)|chemotaxis protein CheA
5. cheW (b1887): chemotaxis protein CheW

Transcription units:
- motR, motA, motB, cheA, cheW, from promoter motRp (sigma28), start 0 from motR, sequence accgccatcccgggcagtaaaaagacgtaaactttcccagaatcctgccgatattatcccAcaactgctggatgaacagag; repressed by CpxR-phosphorylated; ends at a mapped terminator. Unrated evidence, PMID 1624413, 324984, 31540875, 31271063, 16952953, 32385082.
